Text mining of the figure suggests these Homo sapiens genes: ENO1, PIK3CA, PIK3CG, PIK3R3, PIK3R4, PIK3CB, PIK3CD, PIK3R5, PIK3R6, AKT2, AKT3, AKT1

Caption: Diagrammatic sketch of rs14061812-mediated NSCLC tumorigenesis: LOC146880 (rs14061812[G]) increases ENO1’s phosphorylation, resulting in activating PI3K/AKT signaling pathway and NSCLC tumorigenesis while LOC146880(rs14061812[A]) binds to miR-539-5p, decreases ENO1’s phosphorylation, resulting in deactivating PI3K/AKT signaling pathway and NSCLC tumorigenesis
Paper: A SNP-mediated lncRNA (LOC146880) and microRNA (miR-539-5p) interaction and its potential impact on the NSCLC risk. Tienan Feng, et al. J Exp Clin Cancer Res. 2020;39:157. PMC7427888, F5
Pathway figure: SNP-mediated lncRNA (LOC146880) and microRNA (miR-539-5p) interaction and its potential impact on the NSCLC risk
